A2M: innate immunity interactions
Curated in InnateDB. Organism: Homo sapiens.

ADAM33 cleaves A2M (cleavage reaction; A2M as enzyme, ADAM33 as enzyme). protease assay, PMID 12535637